Text mining of the figure suggests these Homo sapiens genes: XPC, DDR2, MPG, REV1

Caption: Entry into an ICL repair pathway depends on the mode of recognition. (A) In the context of a non-replicating DNA, the distortion of the DNA helical structure caused by the lesion attracts protein(s) involved in the global damage surveillance of DNA. This process has been shown to involve proteins of the NER pathway, with XPC leading the initial recognition. The first incision step on either side of the lesion on one strand of the duplex by XPF-ERCC1 complex (and perhaps XPG) generates a gapped structure which serves as a substrate for bypass polymerases. The now flipped out monoadduct-like structure can be recognized by DDB2 and perhaps also by glycosylases such as MPG or Neil1. Again, the NER pathway will initiate the second cycle of repair and remove the remaining adduct on the opposite strand. (B) Stalling of RNA polymerases at the site of lesion during transcription can also serve as a means of ICL recognition in non-replicating DNA. (C) and (D), a stalled replication fork, either due to a single or dual fork encounter, is attractive to proteins of the Fanconi Anemia (FA) pathway and proteins such as Mus81-EME1/2, Snm1B, and MRN. Initial recognition is thought to be mediated by the FancM-FAAP24 complex, which then becomes part of the FA core complex. The FA core complex is a prerequisite to recruit the FancD2 and FancI proteins which are modified via ubiquitination and phosphorylation. The ICL is incised by XPF-ERCC1 and Mus81-EME1 on the leading strand, generating a DSB at the fork. In the case of converging forks (D), the first incision cycle may occur on either strand. The gapped structure will be filled in by lesion bypass polymerases, including polζ, polκ, polι, polN, polη and Rev1. When a single fork is stalled by the ICL polymerase(s) will extend a parental strand to fill the gap. When two forks converge on the ICL a leading daughter strand is extended to bypass the lesion. Upon removal of the remaining single adduct on the opposite strand, in an NER dependent pathway, the broken fork will be reconstructed by recombinational repair. A color version of this figure is available in the online version of this manuscript.
Paper: DNA INTERSTRAND CROSSLINK REPAIR IN MAMMALIAN CELLS: STEP BY STEP. Parameswary Muniandy, et al. Crit Rev Biochem Mol Biol. ;45(1):23-49. PMC2824768, Figure 4
Pathway figure: Entry into an ICL repair pathway depends on the mode of recognition
